Organism: Escherichia coli O6:K15:H31 (strain 536 / UPEC)

Sub-pathway: 4-amino-4-deoxy-alpha-L-arabinose undecaprenyl phosphate from UDP-4-deoxy-4-formamido-beta-L-arabinose and undecaprenyl phosphate
Step 1 of 2: Undecaprenyl-phosphate 4-deoxy-4-formamido-L-arabinose transferase, gene arnC (ECP_2297), UniProt Q0TFI8, EC 2.4.2.53
  UDP-4-deoxy-4-formamido-beta-L-arabinose + di-trans,octa-cis-undecaprenyl phosphate = 4-deoxy-4-formamido-alpha-L-arabinopyranosyl di-trans,octa-cis-undecaprenyl phosphate + UDP [RHEA:27722]
  Location: Cell inner membrane; Multi-pass membrane protein
  Function: Catalyzes the transfer of 4-deoxy-4-formamido-L-arabinose from UDP to undecaprenyl phosphate. The modified arabinose is attached to lipid A and is required for resistance to polymyxin and cationic antimicrobial peptides.
  Evidence for the pathway: by sequence model
Step 2 of 2: Probable 4-deoxy-4-formamido-L-arabinose-phosphoundecaprenol deformylase ArnD, gene arnD (ECP_2299), UniProt Q0TFI6, EC 3.5.1.n3
  4-deoxy-4-formamido-alpha-L-arabinopyranosyl di-trans,octa-cis-undecaprenyl phosphate + H2O = 4-amino-4-deoxy-alpha-L-arabinopyranosyl di-trans,octa-cis-undecaprenyl phosphate + formate [RHEA:27734]
  Function: Catalyzes the deformylation of 4-deoxy-4-formamido-L-arabinose-phosphoundecaprenol to 4-amino-4-deoxy-L-arabinose-phosphoundecaprenol. The modified arabinose is attached to lipid A and is required for resistance to polymyxin and cationic antimicrobial peptides.
  Evidence for the pathway: by sequence model

Pathway: 4-amino-4-deoxy-alpha-L-arabinose undecaprenyl phosphate biosynthesis (glycolipid biosynthesis) in Escherichia coli O6:K15:H31 (strain 536 / UPEC).
